MNXR161146: Phospholipid: diacylglycerol acyltransferase (20:5(5Z,8Z,11Z,14Z,17Z)/20:5(5Z,8Z,11Z,14Z,17Z)/18:3(6Z,9Z,12Z))

Reaction: 1,2-Diacyl-sn-glycerol(20:5(5Z,8Z,11Z,14Z,17Z)/20:5(5Z,8Z,11Z,14Z,17Z)) (MNXM1091561) + Phosphatidylethanolamine(22:6(4Z,7Z,10Z,13Z,16Z,19Z)/18:3(6Z,9Z,12Z)) (MNXM1093918) = 1-22:6(4Z,7Z,10Z,13Z,16Z,19Z)-2-lysophosphatidylethanolamine (MNXM1091658) + Triacylglycerol (20:5(5Z,8Z,11Z,14Z,17Z)/20:5(5Z,8Z,11Z,14Z,17Z)/18:3(6Z,9Z,12Z)) (MNXM1094230)
Not balanced or not checked.
Compounds:
- 1,2-Diacyl-sn-glycerol(20:5(5Z,8Z,11Z,14Z,17Z)/20:5(5Z,8Z,11Z,14Z,17Z)) (MNXM1091561; biggM:12dgr205n3)
- Phosphatidylethanolamine(22:6(4Z,7Z,10Z,13Z,16Z,19Z)/18:3(6Z,9Z,12Z)) (MNXM1093918; biggM:pe226n3183n6)
- 1-22:6(4Z,7Z,10Z,13Z,16Z,19Z)-2-lysophosphatidylethanolamine (MNXM1091658; biggM:1agpe226)
- Triacylglycerol (20:5(5Z,8Z,11Z,14Z,17Z)/20:5(5Z,8Z,11Z,14Z,17Z)/18:3(6Z,9Z,12Z)) (MNXM1094230; biggM:tag205n3205n3183n6)

The same reaction in each source database:
- BiGG PLDAGAT_EPA_EPA_GLNA_PE_16_c (Phospholipid: diacylglycerol acyltransferase (20:5(5Z,8Z,11Z,14Z,17Z)/20:5(5Z,8Z,11Z,14Z,17Z)/18:3(6Z,9Z,12Z))): 1-22:6(4Z,7Z,10Z,13Z,16Z,19Z)-2-lysophosphatidylethanolamine + Triacylglycerol (20:5(5Z,8Z,11Z,14Z,17Z)/20:5(5Z,8Z,11Z,14Z,17Z)/18:3(6Z,9Z,12Z)) = 1,2-Diacyl-sn-glycerol(20:5(5Z,8Z,11Z,14Z,17Z)/20:5(5Z,8Z,11Z,14Z,17Z)) + Phosphatidylethanolamine(22:6(4Z,7Z,10Z,13Z,16Z,19Z)/18:3(6Z,9Z,12Z))
